MNXR144618: enterobacterial common antigen (x4) O-antigen ligase (periplasm)

Reaction: (enterobacterial common antigen)4-undecaprenyl diphosphate + Core oligosaccharide lipid A = di-trans,octa-cis-undecaprenyl diphosphate + (enterobacterial common antigen)x4 core oligosaccharide lipid A
Not balanced or not checked.
Compounds:
- (enterobacterial common antigen)4-undecaprenyl diphosphate (MNXM1137713; metacycM:CPD0-2138), C151H234N12O67P2, charge -6, SMILES CC(=O)N[C@@H]1[C@H](O[C@H]2[C@H](O)[C@@H](NC(C)=O)[C@@H](O[C@@H]3[C@@H](O)[C@@H](O[C@H]4[C@H](O)[C@H](NC(C)=O)[C@H](O[C@H]5[C@H](O)[C@@H](NC(C)=O)[C@@H](O[C@@H]6[C@@H](O)[C@@H](O[C@H]7[C@H](O)[C@H](NC(C)=O)[C@H](O[C@H]8[C@H](O)[C@@H](NC(C)=O)[C@@H](O[C@@H]9[C@@H](O)[C@@H](O[C@H]%10[C@H](O)[C@H](NC(C)=O)[C@H](O[C@H]%11[C@H](O)[C@@H](NC(C)=O)[C@@H](OP(=O)([O-])OP(=O)([O-])OC/C=C(/C)CC/C=C(/C)CC/C=C(/C)CC/C=C(/C)CC/C=C(/C)CC/C=C(/C)CC/C=C(/C)CC/C=C(/C)CC/C=C(/C)CC/C=C(/C)CCC=C(C)C)O[C@@H]%11CO)O[C@@H]%10C(=O)[O-])O[C@H](C)[C@@H]9NC(C)=O)O[C@@H]8CO)O[C@@H]7C(=O)[O-])O[C@H](C)[C@@H]6NC(C)=O)O[C@@H]5CO)O[C@@H]4C(=O)[O-])O[C@H](C)[C@@H]3NC(C)=O)O[C@@H]2CO)O[C@H](C(=O)[O-])[C@@H](O[C@H]2O[C@H](C)[C@H](NC(C)=O)[C@H](O)[C@H]2O)[C@@H]1O
- Core oligosaccharide lipid A (MNXM47647; biggM:colipa), C176H307N2O100P4, charge -7, SMILES CCCCCCCCCCCCCC(=O)OC(CCCCCCCCCCC)CC(=O)OC1C(NC(=O)CC(CCCCCCCCCCC)OC(=O)CCCCCCCCCCC)C(OCC2OC(OP(=O)([O-])O)C(NC(=O)CC(O)CCCCCCCCCCC)C(OC(=O)CC(O)CCCCCCCCCCC)C2O)OC(COC2(C(=O)[O-])CC(OC3(C(=O)[O-])CC(OC4(C(=O)[O-])CC(O)C(O)C(C(O)CO)O4)C(OC4OC(C)C(O)C(O)C4O)C(C(O)CO)O3)C(OC3OC(C(O)CO)C(OP(=O)([O-])O)C(OC4OC(C(O)COC5OC(C(O)CO)C(O)C(O)C5O)C(OP(=O)([O-])O)C(OC5OC(COC6OC(CO)C(O)C(O)C6O)C(O)C(OC6OC(CO)C(O)C(O)C6OC6OC(COC7OC(C(O)CO)C(O)C(O)C7O)C(O)C(O)C6O)C5O)C4O)C3O)C(C(O)CO)O2)C1OP(=O)([O-])O
- di-trans,octa-cis-undecaprenyl diphosphate (MNXM1364683; chebi:58405), C55H89O7P2, charge -3, SMILES CC(C)=CCC/C(C)=C/CC/C(C)=C/CC/C(C)=C\CC/C(C)=C\CC/C(C)=C\CC/C(C)=C\CC/C(C)=C\CC/C(C)=C\CC/C(C)=C\CC/C(C)=C\COP(=O)([O-])OP(=O)([O-])[O-]
- (enterobacterial common antigen)x4 core oligosaccharide lipid A (MNXM741411; seedM:cpd15457), C234H389N11O134P4*, charge -13, SMILES [*]O[C@@H]1[C@@H](O)[C@@H](O[C@H]2[C@H](O)[C@H](NC(C)=O)[C@H](O[C@H]3[C@H](O)[C@@H](NC(C)=O)[C@@H](O[C@@H]4[C@@H](O)[C@@H](O[C@H]5[C@H](O)[C@H](NC(C)=O)[C@H](O[C@H]6[C@H](O)[C@@H](NC(C)=O)[C@@H](O[C@@H]7[C@@H](O)[C@@H](O[C@H]8[C@H](O)[C@H](NC(C)=O)[C@H](O[C@H]9[C@H](O)[C@@H](NC(C)=O)[C@@H](OC[C@H](O)[C@H]%10O[C@H](OC[C@H]%11O[C@H](O[C@H]%12[C@@H](O[C@@H]%13[C@@H](O)[C@@H](O[C@@H]%14[C@H](O)[C@H](O[C@@H]%15[C@H](O)[C@@H](O[C@H]%16[C@@H]([C@H](O)CO)O[C@@](OC[C@H]%17O[C@@H](OC[C@H]%18O[C@H](OP(=O)([O-])[O-])[C@H](NC(=O)C[C@H](O)CCCCCCCCCCC)[C@@H](OC(=O)C[C@H](O)CCCCCCCCCCC)[C@@H]%18O)[C@H](NC(=O)C[C@@H](CCCCCCCCCCC)OC(=O)CCCCCCCCCCC)[C@@H](OC(=O)C[C@@H](CCCCCCCCCCC)OC(=O)CCCCCCCCCCCCC)[C@@H]%17OP(=O)([O-])[O-])(C(=O)[O-])C[C@H]%16O[C@]%16(C(=O)[O-])C[C@@H](O)[C@@H](O)[C@@H]([C@H](O)CO)O%16)O[C@H]([C@@H](O)CO)[C@H]%15OP(=O)([O-])[O-])O[C@H]([C@H](O)CO[C@H]%15O[C@H]([C@@H](O)CO)[C@@H](O)[C@H](O)[C@@H]%15O)[C@H]%14OP(=O)([O-])[O-])O[C@H](CO[C@H]%14O[C@H](CO)[C@H](O)[C@H](O)[C@H]%14O)[C@H]%13O)O[C@H](CO)[C@@H](O)[C@@H]%12O)[C@H](O)[C@@H](O)[C@@H]%11O)[C@@H](O)[C@@H](O)[C@@H]%10O)O[C@H]9CO)O[C@@H]8C(=O)[O-])O[C@H](C)[C@@H]7NC(C)=O)O[C@@H]6CO)O[C@@H]5C(=O)[O-])O[C@H](C)[C@@H]4NC(C)=O)O[C@@H]3CO)O[C@@H]2C(=O)[O-])O[C@H](C)[C@@H]1NC(C)=O

The same reaction in each source database:
- ModelSEED rxn08407 (enterobacterial common antigen (x4) O-antigen ligase (periplasm); ECA4OALpp; enterobacterial common antigen (x4) O-antigen ligase): 4 H+ + core oligosaccharide lipid A + (enterobacterial common antigen)x4 undecaprenyl-diphosphate = Bactoprenyl diphosphate + (enterobacterial common antigen)x4 core oligosaccharide lipid A
